O-GlcNAc and phosphate regulate the insulin signaling pathway  at the plasma membrane
The intersections between O-GlcNAcylation and phosphorylation:  implications for multiple signaling pathways. Quira Zeidan, et al. J Cell Sci. 2010 Jan 1;123(1):13-22. PMC2794709, F2

O-GlcNAc and phosphate regulate the insulin signaling pathway at the plasma membrane. (A) In the basal state, OGT is concentrated in the nucleus of the insulin-responsive cell. (B) Upon insulin (I) binding to its receptor (IR), active PI3K catalyzes the phosphorylation of the plasma-membrane phospholipid phosphatidylinositol (4,5)-bisphosphate [PtdIns(4,5)P2; PIP2] to PtdIns(3,4,5)P3 (PIP3), driving the translocation of OGT from the nucleus to the plasma membrane by its binding to PtdIns(3,4,5)P3. OGT is then tyrosine phosphorylated by active IR. This occurs simultaneously with the activation of other molecules of the pathway such as phosphoinositide-dependent kinase-1 (PDK1), IRS-1 and Akt, which is mediated in part by phosphorylation events. (C) Active OGT can now O-GlcNAcylate substrates of the pathway, including IR, IRS-1, Akt and OGT itself. O-GlcNAcylation of IRS-1 occurs in parallel with its phosphorylation at several serine residues that are known to inactivate IRS-1. Comparatively, O-GlcNAcylation of Akt inhibits its (activating) phosphorylation at a threonine residue, thereby inhibiting its kinase activity. Thus, the overall effect of O-GlcNAcylation of insulin signaling molecules leads to attenuation of the pathway.

Text mining of the figure suggests these Homo sapiens genes: OGT, IRS1, PDK1
